L-threonine biosynthesis in Bacillus thuringiensis (strain Al Hakam)

Class: Amino-acid biosynthesis

Sub-pathway: L-threonine from L-aspartate
Step 4 of 5: Homoserine kinase, gene thrB (BALH_1743), UniProt A0RCX4, EC 2.7.1.39
  L-homoserine + ATP = O-phospho-L-homoserine + ADP + H(+) [RHEA:13985]
  Location: Cytoplasm
  Function: Catalyzes the ATP-dependent phosphorylation of L-homoserine to L-homoserine phosphate.
  Evidence for the pathway: by sequence model
